Organism: Homo sapiens
Source: UniProt keyword, keyword

Members (4047):
- NMUR2, NOD1, NOD2, NOS1, NOS3, NOSTRIN, NOTCH1, NOTCH2, NOTCH3, NOTCH4, NOX1, NOX3, NOX4, NOX5, NOXA1, NOXO1, NPBWR1, NPBWR2, NPC1L1, NPFFR1, NPFFR2, NPHS1, NPHS2, NPR2, NPR3, NPSR1, NPTN, NPY1R, NPY2R, NPY4R, NPY4R2, NPY5R, NRAC, NRAS, NRCAM, NRG1, NRG2, NRG3, NRG4, NRN1, NRN1L, NRP1, NRROS, NRXN1, NRXN2, NRXN3, NSMF, NT5E, NTM, NTNG1
- NTNG2, NTRK1, NTRK2, NTSR1, NTSR2, NUMA1, NUMB, OBSCN, OCLN, OGT, OLR1, OMG, OPALIN, OPCML, OPN1MW, OPN1MW2, OPN1MW3, OPN1SW, OPN3, OPN4, OPN5, OPRD1, OPRK1, OPRL1, OPRM1, OR10A2, OR10A3, OR10A4, OR10A5, OR10A6, OR10A7, OR10AC1, OR10AD1, OR10AG1, OR10C1, OR10D3, OR10D4P, OR10G2, OR10G3, OR10G4, OR10G6, OR10G7, OR10G8, OR10G9, OR10H1, OR10H2, OR10H3, OR10H4, OR10H5, OR10J1
- OR10J3, OR10J4, OR10J5, OR10J6P, OR10K1, OR10K2, OR10P1, OR10Q1, OR10R2, OR10S1, OR10T2, OR10V1, OR10W1, OR10X1, OR10Z1, OR11A1, OR11G2, OR11H1, OR11H12, OR11H2, OR11H4, OR11H6, OR11H7, OR11L1, OR12D1, OR12D2, OR12D3, OR13A1, OR13C2, OR13C3, OR13C4, OR13C5, OR13C6P, OR13C7, OR13C8, OR13C9, OR13D1, OR13F1, OR13G1, OR13H1, OR13J1, OR14A16, OR14A2, OR14C36, OR14I1, OR14J1, OR14K1, OR14L1, OR1A1, OR1A2
- OR1B1, OR1C1, OR1D2, OR1D4, OR1D5, OR1E1, OR1E2, OR1E3, OR1F1, OR1F12P, OR1F2P, OR1G1, OR1I1, OR1J1, OR1J2, OR1J4, OR1K1, OR1L1, OR1L3, OR1L4, OR1L6, OR1L8, OR1M1, OR1N1, OR1P1, OR1Q1, OR1S1, OR1S2, OR2A1, OR2A12, OR2A14, OR2A2, OR2A25, OR2A4, OR2A5, OR2A7, OR2AE1, OR2AG1, OR2AG2, OR2AJ1, OR2AK2, OR2AP1, OR2AT4, OR2B11, OR2B2, OR2B3, OR2B6, OR2B8, OR2C1, OR2C3
- OR2D2, OR2D3, OR2F1, OR2F2, OR2G2, OR2G3, OR2G6, OR2H1, OR2H2, OR2I1, OR2J1, OR2J2, OR2J3, OR2K2, OR2L13, OR2L2, OR2L3, OR2L5, OR2L8, OR2M2, OR2M3, OR2M4, OR2M5, OR2M7, OR2S2, OR2T1, OR2T10, OR2T11, OR2T12, OR2T2, OR2T27, OR2T29, OR2T3, OR2T33, OR2T34, OR2T35, OR2T4, OR2T5, OR2T6, OR2T7, OR2T8, OR2V1, OR2V2, OR2W1, OR2W3, OR2W5P, OR2W6P, OR2Y1, OR2Z1, OR3A1
- OR3A2, OR3A3, OR3A4P, OR4A15, OR4A16, OR4A47, OR4A4P, OR4A5, OR4A8, OR4B1, OR4C11, OR4C12, OR4C13, OR4C15, OR4C16, OR4C3, OR4C45, OR4C46, OR4C5, OR4C6, OR4D1, OR4D10, OR4D11, OR4D2, OR4D5, OR4D6, OR4D9, OR4E1, OR4E2, OR4F15, OR4F17, OR4F21, OR4F3, OR4F4, OR4F5, OR4F6, OR4K1, OR4K13, OR4K14, OR4K15, OR4K17, OR4K2, OR4K3, OR4K5, OR4L1, OR4M1, OR4M2, OR4N2, OR4N4, OR4N5
- OR4P4, OR4Q2, OR4Q3, OR4S1, OR4S2, OR4X1, OR4X2, OR51A2, OR51A4, OR51A7, OR51B2, OR51B4, OR51B5, OR51B6, OR51D1, OR51E1, OR51E2, OR51F1, OR51F2, OR51G1, OR51G2, OR51H1, OR51I1, OR51I2, OR51J1, OR51L1, OR51M1, OR51Q1, OR51S1, OR51T1, OR51V1, OR52A1, OR52A4P, OR52A5, OR52B2, OR52B4, OR52B6, OR52D1, OR52E1, OR52E2, OR52E4, OR52E5, OR52E6, OR52I1, OR52I2, OR52J3, OR52K1, OR52K2, OR52L1, OR52L2P
- OR52M1, OR52N1, OR52N2, OR52N4, OR52N5, OR52P1, OR52R1, OR52W1, OR52Z1P, OR56A1, OR56A3, OR56A4, OR56A5, OR56B1, OR56B2, OR56B4, OR5A1, OR5A2, OR5AC1, OR5AC2, OR5AK2, OR5AK3P, OR5AL1, OR5AN1, OR5AP2, OR5AR1, OR5AS1, OR5AU1, OR5B12, OR5B17, OR5B2, OR5B21, OR5B3, OR5BS1, OR5C1, OR5D13, OR5D14, OR5D16, OR5D18, OR5F1, OR5G3, OR5H1, OR5H14, OR5H15, OR5H2, OR5H6, OR5H8, OR5I1, OR5J2, OR5K1
- OR5K2, OR5K3, OR5K4, OR5L1, OR5L2, OR5M1, OR5M10, OR5M11, OR5M3, OR5M8, OR5M9, OR5P2, OR5P3, OR5T1, OR5T2, OR5T3, OR5V1, OR5W2, OR6A2, OR6B1, OR6B2, OR6B3, OR6C1, OR6C2, OR6C3, OR6C4, OR6C6, OR6C65, OR6C68, OR6C70, OR6C74, OR6C75, OR6C76, OR6F1, OR6J1, OR6K2, OR6K3, OR6K6, OR6M1, OR6N1, OR6N2, OR6P1, OR6Q1, OR6S1, OR6T1, OR6V1, OR6X1, OR6Y1, OR7A10, OR7A17
- OR7A2P, OR7A5, OR7C1, OR7C2, OR7D2, OR7D4, OR7E24, OR7G1, OR7G2, OR7G3, OR8A1, OR8B12, OR8B2, OR8B3, OR8B4, OR8B8, OR8D1, OR8D2, OR8D4, OR8G1, OR8G2P, OR8G3, OR8G5, OR8H1, OR8H2, OR8H3, OR8I2, OR8J1, OR8J3, OR8K1, OR8K3, OR8K5, OR8S1, OR8U1, OR8U3, OR8U8, OR8U9, OR9A1P, OR9A2, OR9A4, OR9G1, OR9G4, OR9G9, OR9H1, OR9I1, OR9K2, OR9Q1, OR9Q2, ORAI1, ORAI2
- ORAI3, OSBPL2, OSBPL3, OSBPL6, OSBPL7, OSCAR, OSCP1, OTOA, OTOF, OTOG, OTOP1, OTOP2, OTOP3, OXGR1, OXTR, P0DOX2, P0DOX3, P0DOX4, P0DOX5, P0DOX6, P0DOX7, P0DOX8, P2RX1, P2RX2, P2RX3, P2RX4, P2RX5, P2RX6, P2RX7, P2RY1, P2RY10, P2RY11, P2RY12, P2RY13, P2RY14, P2RY2, P2RY4, P2RY6, P2RY8, P4HB, PACC1, PACSIN1, PACSIN2, PACSIN3, PAG1, PAK1, PALM, PALM2AKAP2, PALM3, PALS1
- PANX1, PANX2, PANX3, PAQR5, PAQR6, PAQR7, PAQR8, PAQR9, PARD3, PARD6A, PARD6B, PARD6G, PARK7, PARM1, PARVA, PARVB, PARVG, PATJ, PCDH1, PCDH10, PCDH11X, PCDH11Y, PCDH12, PCDH15, PCDH17, PCDH18, PCDH19, PCDH20, PCDH7, PCDH8, PCDH9, PCDHA1, PCDHA10, PCDHA11, PCDHA12, PCDHA13, PCDHA2, PCDHA3, PCDHA4, PCDHA5, PCDHA6, PCDHA7, PCDHA8, PCDHA9, PCDHAC1, PCDHAC2, PCDHB1, PCDHB10, PCDHB11, PCDHB12
- PCDHB13, PCDHB14, PCDHB15, PCDHB18P, PCDHB2, PCDHB3, PCDHB4, PCDHB5, PCDHB6, PCDHB7, PCDHB8, PCDHB9, PCDHGA1, PCDHGA10, PCDHGA11, PCDHGA12, PCDHGA2, PCDHGA3, PCDHGA4, PCDHGA5, PCDHGA6, PCDHGA7, PCDHGA8, PCDHGA9, PCDHGB1, PCDHGB2, PCDHGB3, PCDHGB4, PCDHGB5, PCDHGB6, PCDHGB7, PCDHGC3, PCDHGC4, PCDHGC5, PDCD1, PDCD10, PDCD1LG2, PDE2A, PDE4A, PDE4B, PDE4D, PDE6A, PDE6C, PDE9A, PDGFC, PDGFRA, PDGFRB, PDIA6, PDPK1, PDPN
- PDXP, PDZD11, PDZK1, PDZK1IP1, PEAR1, PECAM1, PERP, PGAP6, PGCKA1, PGM5, PHB1, PHB2, PHEX, PHKA1, PHKA2, PHKB, PHLPP1, PI4K2A, PI4K2B, PI4KA, PICALM, PIEZO1, PIEZO2, PIGR, PIK3AP1, PIK3C2A, PIK3C2B, PIK3CG, PIK3IP1, PIK3R5, PIK3R6, PILRA, PIM1, PIP4K2A, PIP4K2B, PIP4P1, PIP4P2, PIP5K1A, PIP5K1B, PIP5K1C, PJA2, PKD1, PKD1L1, PKD1L3, PKD2, PKD2L1, PKDREJ, PKHD1, PKHD1L1, PKN1
- PKP1, PKP3, PKP4, PLA2G2A, PLA2G2F, PLA2G3, PLA2G4C, PLA2G4E, PLA2G4F, PLA2G5, PLA2G6, PLA2R1, PLAAT3, PLAUR, PLB1, PLCB4, PLCE1, PLCH2, PLD2, PLEK2, PLEKHA1, PLEKHA2, PLEKHG4B, PLEKHG5, PLEKHH2, PLEKHM3, PLEKHN1, PLEKHO1, PLET1, PLGRKT, PLIN4, PLLP, PLP1, PLPP1, PLPP2, PLPP3, PLPP5, PLPPR1, PLPPR4, PLPPR5, PLSCR1, PLSCR4, PLVAP, PLXDC1, PLXNA1, PLXNA2, PLXNA3, PLXNA4, PLXNB1, PLXNB2
- PLXNB3, PLXND1, PMP22, PNKD, PNPLA2, PODXL, POPDC1, POPDC2, POTED, PPIP5K1, PPL, PPP1R16A, PPP1R16B, PPP1R9B, PPP2R1A, PPP3CA, PPP3R1, PPP5C, PRAME, PREX1, PRF1, PRICKLE3, PRIMA1, PRKACA, PRKACB, PRKAR1A, PRKAR1B, PRKAR2A, PRKAR2B, PRKCA, PRKCD, PRKCE, PRKCG, PRKCQ, PRKD1, PRKD2, PRKG2, PRLHR, PRMT8, PRND, PRNP, PROKR1, PROKR2, PROM1, PROM2, PRR7, PRRG2, PRRG4, PRRT1, PRRT2
- PRSS21, PRSS41, PRSS42P, PRSS55, PRSS8, PRTN3, PRX, PSCA, PSD, PSD2, PSD3, PSD4, PSEN1, PSENEN, PSKH1, PSTPIP1, PTAFR, PTCH1, PTCHD1, PTCHD3, PTCRA, PTGDR, PTGDR2, PTGER1, PTGER2, PTGER3, PTGER4, PTGFR, PTGIR, PTH1R, PTH2R, PTK2, PTK2B, PTOV1, PTP4A1, PTP4A2, PTP4A3, PTPN2, PTPN3, PTPN4, PTPRA, PTPRC, PTPRE, PTPRH, PTPRJ, PTPRK, PTPRM, PTPRN, PTPRQ, PTPRR
- PTPRS, PTPRU, PTPRZ1, PVR, PVRIG, PXDNL, PXK, Q9N2J8, Q9N2K0, QRFPR, QRICH1, QSOX2, RAB11A, RAB11FIP2, RAB13, RAB15, RAB18, RAB19, RAB22A, RAB23, RAB25, RAB28, RAB29, RAB2B, RAB33A, RAB35, RAB38, RAB39A, RAB39B, RAB3A, RAB3B, RAB3C, RAB3D, RAB40A, RAB40B, RAB40C, RAB44, RAB4B, RAB5A, RAB5B, RAB5C, RAB8A, RAB8B, RAB9A, RAB9B, RABAC1, RAC1, RAC3, RACGAP1, RACK1
- RAET1G, RAET1L, RAF1, RALA, RALB, RALBP1, RALGPS1, RALGPS2, RAMP1, RAMP2, RAMP3, RANBP9, RANGRF, RAP1A, RAP1B, RAP1BL, RAP2A, RAPGEF2, RAPGEF6, RAPH1, RAPSN, RASA3, RASA4, RASA4B, RASD1, RASD2, RASGRF2, RASGRP1, RASGRP2, RASGRP4, RASL10A, RASL10B, RBSN, RCC2, RDX, RECK, RELL1, RELL2, RELT, REM2, RET, RFFL, RFTN1, RFTN2, RGMA, RGMB, RGS1, RGS14, RGS2, RGS3
- RGS6, RGS7, RGS7BP, RGS8, RHBDF2, RHBDL2, RHBG, RHCG, RHD, RHEX, RHOA, RHOB, RHOC, RHOD, RHOF, RHOG, RHOH, RHOJ, RHOQ, RHOU, RHOV, RICTOR, RIGI, RIMBP2, RIMS1, RIMS2, RIPK1, RIPK2, RIPOR2, RIT1, RIT2, RND1, RNF144A, RNF167, RNF34, RNF43, RNF5, ROBO1, ROCK1, ROCK2, ROR2, ROS1, RP2, RPE65, RPH3A, RPSA, RPSA2, RRAD, RRAS, RRAS2
- RS1, RSC1A1, RTBDN, RTL8C, RTN2, RTN4, RTN4R, RTN4RL1, RTN4RL2, RTP1, RTP2, RUSC2, RXFP1, RXFP2, RXFP3, RXFP4, S100A12, S100A6, S100A8, S100A9, S100P, S1PR1, S1PR2, S1PR3, S1PR4, S1PR5, SAPCD2, SCAMP5, SCARA5, SCARB1, SCIMP, SCN10A, SCN11A, SCN1A, SCN1B, SCN2A, SCN2B, SCN3A, SCN3B, SCN4A, SCN4B, SCN5A, SCN7A, SCN8A, SCN9A, SCNN1A, SCNN1B, SCNN1D, SCNN1G, SCRIB
- SCTR, SCUBE1, SDC3, SDCBP, SDCBP2, SDF4, SDK1, SDK2, SECTM1, SELE, SELENOK, SELL, SELP, SEMA4A, SEMA4C, SEMA4D, SEMA4F, SEMA4G, SEMA6A, SEMA6B, SEMA6C, SEMA6D, SEMA7A, SEPHS1, SEPTIN2, SERINC2, SERINC3, SERINC5, SEZ6, SEZ6L2, SGCA, SGCB, SGCD, SGCE, SGCG, SGCZ, SGK1, SGMS2, SGPP1, SH2B2, SH2D3C, SH3BGRL, SH3BGRL3, SHANK2, SHB, SHC4, SHH, SHISA7, SHISA9, SHROOM2
- SHROOM3, SI, SIDT2, SIGLEC1, SIGLEC10, SIGLEC14, SIGLEC6, SIGMAR1, SIPA1L3, SIRPB1, SIRT2, SIT1, SKAP1, SLA2, SLAMF1, SLAMF6, SLC10A1, SLC10A4, SLC10A7, SLC11A2, SLC12A1, SLC12A2, SLC12A3, SLC12A4, SLC12A5, SLC12A6, SLC12A7, SLC12A9, SLC13A1, SLC13A2, SLC13A3, SLC13A5, SLC14A1, SLC14A2, SLC15A1, SLC15A2, SLC16A1, SLC16A10, SLC16A11, SLC16A12, SLC16A13, SLC16A14, SLC16A2, SLC16A3, SLC16A4, SLC16A5, SLC16A6, SLC16A7, SLC16A8, SLC16A9
- SLC17A1, SLC17A2, SLC17A3, SLC17A4, SLC17A5, SLC17A6, SLC17A7, SLC17A8, SLC19A1, SLC19A2, SLC1A1, SLC1A2, SLC1A3, SLC1A5, SLC1A6, SLC1A7, SLC20A1, SLC20A2, SLC22A1, SLC22A11, SLC22A12, SLC22A13, SLC22A14, SLC22A15, SLC22A16, SLC22A17, SLC22A2, SLC22A24, SLC22A3, SLC22A4, SLC22A5, SLC22A6, SLC22A7, SLC22A8, SLC22A9, SLC23A1, SLC23A2, SLC24A1, SLC24A2, SLC24A3, SLC24A4, SLC25A31, SLC26A1, SLC26A11, SLC26A2, SLC26A3, SLC26A4, SLC26A5, SLC26A6, SLC26A7
- SLC26A9, SLC27A1, SLC27A2, SLC27A5, SLC27A6, SLC28A1, SLC28A2, SLC28A3, SLC29A1, SLC29A2, SLC29A3, SLC29A4, SLC2A1, SLC2A11, SLC2A12, SLC2A13, SLC2A14, SLC2A2, SLC2A3, SLC2A4, SLC2A5, SLC2A7, SLC2A8, SLC2A9, SLC30A1, SLC30A10, SLC30A2, SLC30A5, SLC30A8, SLC31A1, SLC34A1, SLC34A2, SLC34A3, SLC35G1, SLC35G2, SLC36A1, SLC36A2, SLC38A1, SLC38A2, SLC38A3, SLC38A4, SLC38A5, SLC38A6, SLC39A1, SLC39A10, SLC39A11, SLC39A14, SLC39A2, SLC39A3, SLC39A4
- SLC39A5, SLC39A6, SLC39A8, SLC39A9, SLC3A1, SLC3A2, SLC40A1, SLC41A1, SLC41A2, SLC43A1, SLC43A2, SLC43A3, SLC44A1, SLC44A2, SLC44A4, SLC44A5, SLC46A1, SLC46A2, SLC47A1, SLC47A2, SLC4A1, SLC4A10, SLC4A11, SLC4A2, SLC4A3, SLC4A4, SLC4A5, SLC4A7, SLC4A8, SLC4A9, SLC50A1, SLC51A, SLC51B, SLC52A1, SLC52A2, SLC52A3, SLC5A1, SLC5A10, SLC5A11, SLC5A12, SLC5A2, SLC5A3, SLC5A4, SLC5A5, SLC5A6, SLC5A7, SLC5A8, SLC5A9, SLC67A1, SLC6A1
- SLC6A11, SLC6A12, SLC6A13, SLC6A14, SLC6A19, SLC6A2, SLC6A20, SLC6A3, SLC6A4, SLC6A5, SLC6A6, SLC6A7, SLC6A8, SLC6A9, SLC7A1, SLC7A10, SLC7A11, SLC7A13, SLC7A2, SLC7A3, SLC7A5, SLC7A6, SLC7A7, SLC7A8, SLC7A9, SLC8A1, SLC8A2, SLC8A3, SLC9A1, SLC9A2, SLC9A3, SLC9A4, SLC9A5, SLC9A6, SLC9A7, SLC9A8, SLC9A9, SLC9B1, SLC9B2, SLC9C1, SLCO1A2, SLCO1B1, SLCO1B3, SLCO1B3-SLCO1B7, SLCO1B7, SLCO1C1, SLCO2A1, SLCO2B1, SLCO3A1, SLCO4A1
- SLCO4C1, SLCO5A1, SLCO6A1, SLITRK2, SLITRK4, SLITRK6, SLMAP, SMAGP, SMAP1, SMIM1, SMIM23, SMIM43, SMIM9, SMO, SMPD2, SMPD3, SMPD4, SMPDL3B, SMURF1, SMURF2, SNAP23, SNAP25, SNAP29, SNAP91, SNTA1, SNTB1, SNTG2, SNX11, SNX18, SNX20, SNX5, SNX9, SOCS7, SORBS1, SORBS2, SORCS2, SORCS3, SORL1, SORT1, SPACA4, SPAM1, SPATA13, SPEF1, SPHK1, SPINT1, SPINT2, SPIRE1, SPIRE2, SPNS2, SPPL2B
- SPRED1, SPRED2, SPRED3, SPRN, SPRY2, SPRY4, SPTBN1, SRC, SRGAP2, SSPN, SSTR1, SSTR2, SSTR3, SSTR4, SSTR5, ST8SIA2, STAB2, STAC, STAC2, STAC3, STBD1, STEAP1, STEAP2, STEAP4, STIM1, STING1, STK10, STK17B, STK32A, STOM, STOML1, STOML2, STOML3, STRA6, STX19, STX1A, STX3, STX4, STXBP3, STXBP5, STXBP5L, SUCNR1, SUMO1, SUSD2, SUSD3, SUV39H1, SVIL, SVIP, SWAP70, SYAP1
- SYK, SYMPK, SYNDIG1, SYNE2, SYNJ2, SYT15, SYT3, SYT6, SYT7, SYT8, SYTL1, SYTL2, SYTL4, TAAR1, TAAR2, TAAR3P, TAAR5, TAAR6, TAAR8, TAAR9, TACR1, TACR2, TACR3, TAMALIN, TAOK3, TAPBPL, TARM1, TAS1R1, TAS1R2, TAS1R3, TAS2R16, TAS2R2, TAS2R4, TAS2R43, TAS2R46, TAX1BP3, TBC1D10B, TBC1D24, TBC1D3, TBC1D30, TBC1D3B, TBC1D3C, TBC1D3D, TBC1D3E, TBC1D3F, TBC1D3G, TBC1D3H, TBC1D3I, TBC1D3K, TBC1D3L
- TBCD, TBXA2R, TCAF1, TCAF2, TCHP, TEC, TECTA, TECTB, TEK, TENM1, TENM2, TENM3, TENM4, TESC, TEX101, TFR2, TFRC, TGFA, TGFBR1, TGFBR2, TGFBR3, TGFBR3L, TGM2, TGOLN2, THEM4, THSD7A, THY1, TIAM1, TICAM2, TIE1, TIGIT, TIMD4, TIRAP, TJAP1, TJP1, TJP2, TJP3, TLCD1, TLCD2, TLCD3A, TLN1, TLN2, TLR1, TLR4, TLR5, TLR6, TM4SF5, TM7SF3, TMC1, TMC2
- TMED1, TMED10, TMEFF1, TMEM100, TMEM102, TMEM106A, TMEM106B, TMEM114, TMEM117, TMEM119, TMEM120A, TMEM127, TMEM131L, TMEM147, TMEM150A, TMEM150B, TMEM150C, TMEM161B, TMEM163, TMEM17, TMEM170B, TMEM174, TMEM182, TMEM184A, TMEM198, TMEM204, TMEM219, TMEM231, TMEM233, TMEM240, TMEM249, TMEM25, TMEM262, TMEM266, TMEM268, TMEM30A, TMEM30B, TMEM43, TMEM59, TMEM63A, TMEM63B, TMEM63C, TMEM65, TMEM67, TMEM81, TMEM87A, TMEM88, TMEM8B, TMEM98, TMIGD1
- TMIGD2, TMPRSS11B, TMPRSS11D, TMPRSS11E, TMPRSS12, TMPRSS13, TMPRSS2, TMPRSS4, TMPRSS5, TMPRSS6, TMPRSS7, TMPRSS9, TMUB1, TNF, TNFAIP8L3, TNFRSF10A, TNFRSF10C, TNFRSF11A, TNFRSF14, TNFRSF17, TNFRSF18, TNFRSF1A, TNFRSF1B, TNFRSF21, TNFRSF25, TNFRSF8, TNFRSF9, TNFSF10, TNFSF11, TNFSF12, TNFSF13B, TNFSF14, TNFSF18, TNK2, TNS2, TP53I13, TPBG, TRA, TRABD2A, TRABD2B, TRAC, TRAF3IP3, TRAF4, TRAJ3, TRAJ31, TRAJ42, TRAPPC4, TRARG1, TRAT1, TRAV1-1
- TRAV1-2, TRAV10, TRAV12-1, TRAV12-2, TRAV12-3, TRAV13-1, TRAV13-2, TRAV14DV4, TRAV16, TRAV17, TRAV18, TRAV19, TRAV2, TRAV20, TRAV21, TRAV22, TRAV23DV6, TRAV24, TRAV25, TRAV26-1, TRAV26-2, TRAV27, TRAV29DV5, TRAV3, TRAV30, TRAV34, TRAV35, TRAV36DV7, TRAV38-1, TRAV38-2DV8, TRAV39, TRAV4, TRAV40, TRAV41, TRAV5, TRAV6, TRAV7, TRAV8-1, TRAV8-2, TRAV8-3, TRAV8-4, TRAV8-6, TRAV9-1, TRAV9-2, TRB, TRBC1, TRBC2, TRBD1, TRBJ1-1, TRBJ1-2
- TRBJ1-3, TRBJ1-4, TRBJ1-5, TRBJ1-6, TRBJ2-1, TRBJ2-2, TRBJ2-3, TRBJ2-4, TRBJ2-5, TRBJ2-6, TRBJ2-7, TRBV10-1, TRBV10-2, TRBV10-3, TRBV11-1, TRBV11-2, TRBV11-3, TRBV12-3, TRBV12-4, TRBV12-5, TRBV13, TRBV14, TRBV16, TRBV17, TRBV18, TRBV19, TRBV2, TRBV20-1, TRBV23-1, TRBV24-1, TRBV25-1, TRBV27, TRBV28, TRBV29-1, TRBV3-1, TRBV30, TRBV4-1, TRBV4-2, TRBV4-3, TRBV5-1, TRBV5-3, TRBV5-4, TRBV5-5, TRBV5-6, TRBV5-7, TRBV5-8, TRBV6-1, TRBV6-2, TRBV6-3, TRBV6-4
- TRBV6-5, TRBV6-6, TRBV6-7, TRBV6-8, TRBV6-9, TRBV7-1, TRBV7-2, TRBV7-3, TRBV7-4, TRBV7-6, TRBV7-7, TRBV7-8, TRBV7-9, TRBV9, TRDC, TRDD1, TRDJ1, TRDN, TRDV1, TRDV2, TRDV3, TREH, TREM1, TREM2, TREML1, TREML2, TRGC1, TRGC2, TRGJ1, TRGV1, TRGV10, TRGV11, TRGV2, TRGV3, TRGV4, TRGV5, TRGV8, TRGV9, TRHR, TRIM72, TRIP10, TRPA1, TRPC1, TRPC3, TRPC4, TRPC5, TRPC6, TRPC7, TRPM1, TRPM2
- TRPM3, TRPM4, TRPM5, TRPM6, TRPM7, TRPM8, TRPV1, TRPV2, TRPV3, TRPV4, TRPV5, TRPV6, TSC22D1, TSHR, TSPAN1, TSPAN10, TSPAN12, TSPAN14, TSPAN15, TSPAN17, TSPAN33, TSPAN4, TSPAN5, TSPAN8, TSPO2, TTC17, TTC7A, TTC7B, TTC8, TTMP, TTYH1, TTYH2, TTYH3, TUB, TULP1, TULP3, TXK, TXNDC15, TYRO3, TYROBP, UBE2B, UBE2D3, UBL3, UBQLN1, ULBP1, ULBP2, ULBP3, UMOD, UMODL1, UNC13A
- UNC13B, UNC13C, UNC5A, UNC5B, UNC5C, UNC5D, UNC79, UNC80, UNC93A, UPK2, UPK3B, USH1G, USH2A, USP12, USP14, USP6, USP8, UTRN, UTS2R, VAMP2, VAMP5, VAMP8, VANGL1, VANGL2, VAPA, VASP, VCAM1, VCL, VDAC1, VEPH1, VEZT, VHL, VIM, VIPR1, VIPR2, VLDLR, VMP1, VN1R1, VN1R17P, VN1R2, VN1R3, VN1R4, VN1R5, VNN1, VNN2, VPS28, VSIR, VSTM4, VSTM5, VTCN1
- VXN, WASF2, WASHC2A, WASHC2C, WDPCP, WDR54, WLS, WNK2, WWC1, WWP1, WWTR1, XCR1, XG, XKR3, XKR4, XKR5, XKR6, XKR7, XKR8, XKR9, XKRX, XPNPEP2, XPR1, YAP1, YES1, YIPF3, YRDC, ZACN, ZAN, ZAP70, ZC4H2, ZDHHC17, ZDHHC2, ZDHHC20, ZDHHC21, ZDHHC4, ZDHHC5, ZFYVE27, ZG16B, ZMYND10, ZMYND19, ZNRF2, ZNRF3, ZP1, ZP2, ZP3, ZP4

Category: Cell membrane (part 2 of 2)